Evaluating the Anti-inflammatory Efficacy of Steroids, COX-2 Selective, and Nonselective NSAIDs in Contusion Spinal Cord Injury: An Experimental Analysis
Evaluating the Anti-inflammatory Efficacy of Steroids, COX-2 Selective, and Nonselective NSAIDs in Contusion Spinal Cord Injury: An Experimental Analysis. Sreelakshmi Kokkatt Balachandran, et al. J Pharm Bioallied Sci. 2025 Jun;17(Suppl 2). PMC12244636, F3

Graphical representation of the inflammatory pathway and the sites of action of the three classes of anti-inflammatory drugs

Text mining of the figure suggests these Homo sapiens genes: TH, MT-CO2, MT-CO1, CD4
